Relations of Homo sapiens FMO2 in Comparative Toxicogenomics Database, through Pathway Commons
Pathway Commons computed the links between genes from records about chemicals. Many just mean that two genes share a chemical or a treatment in the cited papers.

FMO2 controls consumption of Ethylenethiourea [PMID 15864117]; benzydamine [PMID 26062974]; ethionamide [PMID 26062974]; methimazole [PMID 11744609, 15864117]; propranolol [PMID 26062974]; thiourea [PMID 12214664]; trifluoperazine [PMID 26062974].
FMO2 is affected by 2,3,7,8-tetrachlorodibenzodioxine [PMID 20106945, 21724226]; Arsenic [PMID 32525701]; CGP 52608 [PMID 28238834]; Lactic Acid [PMID 30851411]; Resveratrol [PMID 23557933]; benzo[a]pyrene [PMID 27901495]; calcitriol [PMID 26485663]; cyclosporin A [PMID 20106945]; doxorubicin [PMID 29803840]; nickel atom [PMID 24768652, 25583101]; silicon dioxide [PMID 23806026]; sodium arsenite [PMID 29301061, 31532247, 34032870, 37682722]; testosterone enanthate [PMID 17440010]; valproic acid [PMID 29154799].
FMO2 is in a complex with RORA.